# Hypotrichosis-lymphedema-telangiectasia syndrome
KEGG disease H02168
Category: Congenital malformation

Hypotrichosis-lymphedema-telangiectasia syndrome (HLTS) is an extremely rare lymphedema syndrome. The transcription factor SOX18 was shown to play a role in the development of hair, blood vessels and lymphatic vessels. SOX18 mutations are associated with both recessive and dominant HLTS.

[Genes]
SOX18 (SRY-box transcription factor 18)

[Classification]
Human diseases in ICD-11 classification > 11 Diseases of the circulatory system > Disorders of lymphatic vessels or lymph nodes > BD93  Lymphoedema

[Cross-references]
ICD-11: BD93.0
MeSH: C564327
OMIM: 137940 607823

[References]
Downes M et al. Vascular defects in a mouse model of hypotrichosis-lymphedema-telangiectasia syndrome indicate a role for SOX18 in blood vessel maturation. Hum Mol Genet 18:2839-50 (2009) doi:10.1093/hmg/ddp219
Wunnemann F et al. Aortic Dilatation Associated With a De Novo Mutation in the SOX18 Gene: Expanding the Clinical Spectrum of Hypotrichosis-Lymphedema-Telangiectasia Syndrome. Can J Cardiol 32:135.e1-7 (2016) doi:10.1016/j.cjca.2015.04.004
Moalem S et al. Hypotrichosis-lymphedema-telangiectasia-renal defect associated with a truncating mutation in the SOX18 gene. Clin Genet 87:378-82 (2015) doi:10.1111/cge.12388
